Reaction: 5-methoxy-2-methyl-3-(all-trans-nonaprenyl)benzene-1,4-diol (MNXM10366) + NAD(+) (MNXM8) = NADH (MNXM10) + H(+) (MNXM1) + 2-methoxy-5-methyl-6-all-trans-nonaprenyl-1,4-benzoquinone (MNXM9870)
Mass and charge balanced.
Compounds:
- 5-methoxy-2-methyl-3-(all-trans-nonaprenyl)benzene-1,4-diol (MNXM10366; chebi:84531), C53H82O3, charge 0, SMILES COC1=C(O)C(C/C=C(\C)CC/C=C(\C)CC/C=C(\C)CC/C=C(\C)CC/C=C(\C)CC/C=C(\C)CC/C=C(\C)CC/C=C(\C)CCC=C(C)C)=C(C)C(O)=C1
- NAD(+) (MNXM8; chebi:57540), C21H26N7O14P2, charge -1, SMILES NC(=O)C1=CC=C[N+]([C@@H]2O[C@H](COP(=O)([O-])OP(=O)([O-])OC[C@H]3O[C@@H](N4C=NC5=C4N=CN=C5N)[C@H](O)[C@@H]3O)[C@@H](O)[C@H]2O)=C1
- NADH (MNXM10; chebi:57945), C21H27N7O14P2, charge -2, SMILES NC(=O)C1=CN([C@@H]2O[C@H](COP(=O)([O-])OP(=O)([O-])OC[C@H]3O[C@@H](N4C=NC5=C4N=CN=C5N)[C@H](O)[C@@H]3O)[C@@H](O)[C@H]2O)C=CC1
- H(+) (MNXM1; mnx:PROTON), H, charge 1, SMILES [H+]
- 2-methoxy-5-methyl-6-all-trans-nonaprenyl-1,4-benzoquinone (MNXM9870; chebi:183116), C53H80O3, charge 0, SMILES COC1=CC(=O)C(C)=C(C/C=C(\C)CC/C=C(\C)CC/C=C(\C)CC/C=C(\C)CC/C=C(\C)CC/C=C(\C)CC/C=C(\C)CC/C=C(\C)CCC=C(C)C)C1=O

The same reaction in each source database:
- ModelSEED: NADH + H+ + 2-nonaprenyl-3-methyl-6-methoxy-1,4-benzoquinone = NAD + 2-nonaprenyl-3-methyl-6-methoxy-1,4-benzoquinol

Names: quinone reductase; DT-diaphorase; NAD(P)H dehydrogenase; NAD(P)H dehydrogenase (quinone); NAD(P)H menadione reductase; NAD(P)H-quinone dehydrogenase; NAD(P)H-quinone oxidoreductase; NAD(P)H2 dehydrogenase (quinone); NAD(P)H: (quinone-acceptor)oxidoreductase; NAD(P)H: menadione oxidoreductase; NAD(P)H:(quinone-acceptor) oxidoreductase; NAD(P)H:quinone oxidoreductase; NADH-menadione reductase; NQO1; NQOR-RXN.c.metaexp.CPD-11662_CPD-9872_NAD_NADH; QR1; dehydrogenase, reduced nicotinamide adenine dinucleotide (phosphate, quinone); diaphorase; flavoprotein NAD(P)H-quinone reductase; menadione oxidoreductase; menadione reductase; naphthoquinone reductase; p-benzoquinone reductase; phylloquinone reductase; reduced NAD(P)H dehydrogenase; reduced nicotinamide-adenine dinucleotide (phosphate) dehydrogenase; viologen accepting pyridine nucleotide oxidoreductase; vitamin K reductase; vitamin-K reductase; NQOR-RXN.d.metaexp.CPD-11662_CPD-9872_NAD_NADH
EC numbers: 1.6.5.2 (NAD(P)H dehydrogenase (quinone))
Source identifiers: ModelSEED rxn36793, ModelSEED rxn36867
MetaNetX MNXR182033
